Pathway figure: Regulatory mechanism of HDAC2/3 on LPL expression in SH-SY5Y cells
Paper: Exploration of the Molecular Mechanism for Lipoprotein Lipase Expression Variations in SH-SY5Y Cells Exposed to Different Doses of Amyloid-Beta Protein. Jingzhu Zhang, et al. Front Aging Neurosci. 2020;12:132. PMC7235190, Figure 5
Automatic matches of the figure's words to Homo sapiens gene names (unchecked): HDAC3, HDAC2, LPL

Caption: The regulatory mechanism of HDAC2/3 on LPL expression in SH-SY5Y cells. HDAC2 down-regulates microRNA-29a expression by decreasing the level of histone acetylation in its promoter region, subsequently increasing LPL expression directly or through the PPARγ-LPL pathway. HDAC3 decreases LPL expression through inhibiting histone acetylation levels in the promoter region of LPL and PPARγ and up-regulating miR-29a expression which the level of histone acetylation in its promoter region is unaltered.
